Organism: Homo sapiens
Source: CORUM
Purification: coimmunoprecipitation
Reference: PMID 16336210

Subunits (2):
- HSF2 (heat shock transcription factor 2): Heat shock factor protein 2
- HSF1 (heat shock transcription factor 1): Heat shock factor protein 1

Complex: HSF1-HSF2 complex
Functions: protein binding
